Caption: a The stacked bars represent the relative amount of Ile isotopologues measured in the supernatant of liquid holidic medium of bacterial cultures in complete holidic medium (filled black circle) or in medium without Ile (-Ile) or without His (-His) containing uniformly 13C labelled lactate (13C-lactate). Heavy-labelled Ile isotopologues were measured using LC–MS in samples collected after 48 h of bacterial growth and displayed as metabolite peak area. The number of heavy carbons incorporated per Ile molecule is indicated as m + n, where m = molecular mass of the metabolite and n = the number of 13C. Filled black circles represent the presence of specific bacteria in the culture. For each condition 3 independent bacterial cultures were sampled. The plots represent the mean amount of the detected isotopologues per condition and the error bars represent the s.e.m. Source data are provided as a Source Data file. b Predicted biosynthetic pathway for the synthesis of Ile from lactate in A. pomorum. Circled numbers correspond to the enzymes and reactions in Supplementary Table . The fate of lactate carbon atoms incorporated through the TCA cycle is indicated in red, while the pyruvate (derived from lactate) carbon atoms incorporated by enzyme 10 are labelled in green and red. Note that the resulting Ile molecule can contain 2 or 4 labelled carbon atoms depending on the labelling of the lactate molecules. Continuous arrows represent direct reactions; dashed arrows represent two or more consecutive reactions.
Paper: Metabolic cross-feeding in imbalanced diets allows gut microbes to improve reproduction and alter host behaviour. Sílvia F. Henriques, et al. Nat Commun. 2020;11:4236. PMC7447780, F5
Pathway figure: Metabolic cross-feeding in imbalanced diets allows gut microbes to improve reproduction and alter host behaviour
